4 reactions in ModelSEED biochemistry, ordered through shared intermediates.

1. rxn02321 | L-ribulose-5-phosphate 3-epimerase | L-ribulose-5-phosphate <=> L-Xylulose 5-phosphate | EC 5.-.-.-, 5.1.3.1, 5.1.3.22; dG'0 0.2 +/- 0.2 kcal/mol (openTECR)
2. rxn01389 | ATP:L-xylulose 5-phosphotransferase | ATP + L-Lyxulose <=> ADP + H+ + L-Xylulose 5-phosphate | EC 2.7.1.53; dG'0 -4.6 +/- 0.8 kcal/mol (eQuilibrator)
3. rxn04082 | L-ribulose-5-phosphate 4-epimerase | L-ribulose-5-phosphate <=> D-Xylulose5-phosphate | EC 5.1.3.4; dG'0 -0.1 +/- 0.1 kcal/mol (openTECR)
4. rxn20066 | LYXISOM-RXN.c | beta-L-lyxopyranose <=> L-Lyxulose | EC 5.1.3.-; dG'0 1.0 +/- 0.3 kcal/mol (openTECR)

Name of this MetaCyc pathway: L-lyxose degradation
Classes: Sugar Alcohol Degradation; Sugar Degradation; Sugar Derivative Degradation; Carbohydrate Degradation; Secondary Metabolite Degradation; Degradation/Utilization/Assimilation
Contained in: superpathway of pentose and pentitol degradation